MNXR199512: reaction in the MetaNetX namespace

Reaction: proatranorin V = atranorin + H2O
Mass and charge balanced.

The same reaction in each source database:
- MetaCyc RXN-22760: proatranorin V => atranorin + H2O
